Automatic matches of the figure's words to Drosophila melanogaster gene names (unchecked): upd2, upd3, TotA

Caption: Upon injury or septic injury, haemocytes release Upd3 into the haemolymph. Upd3 with Upd2 then activates the JAK/STAT pathway in both progenitor cells and in the surrounding visceral muscles to stimulate intestinal stem cell proliferation and differentiation. The modulation of the gut epithelium renewal by wounding and septic injury then promotes survival of flies. It is likely that septic injury damages the intestine, and that haemocytes provides an anticipatory mechanism to repair the gut.
Paper: Remote Control of Intestinal Stem Cell Activity by Haemocytes in Drosophila. Sveta Chakrabarti, et al. PLoS Genet. 2016 May;12(5):e1006089. PMC4883764, F8
Pathway figure: Remote Control of Intestinal Stem Cell Activity by Haemocytes in Drosophila
